Organism: Arabidopsis thaliana
Source: PlantGSEA

Genes (258):
RTFL16, HHP1, AT3G55920, AT4G34790, AT3G50340, PAP3, TCP14, AT5G59000, PIN4, CPD, HMA2, AT5G18030, DGR2, ACBP3, AT5G22860, AT3G53960, BGLU33, MES12, PATL2, AT5G03090, GPAT3, HB-3, CIPK1, AT5G12950, AT3G57400,
AT4G33625, DND1, DRT100, AT3G62070, AT1G18810, AT1G67900, AT5G02760, SLAH1, AT4G12690, AT5G12050, AT1G25230, AT1G22330, AT4G01390, AT2G39850, CYCP4;1, AT4G38690, AT2G15020, AT3G16850, AT5G06930, AT5G01075, AT2G18890, AT3G28200, GRF11, HAT1, RAB18,
LUP1, RD26, XTH17, AT3G57800, AT3G05170, TUB5, BAG2, AT3G13000, KDR, SOFL1, FT, AT4G33550, MRU1, ASG1, AT2G47440, AT3G56060, NPH3, AT1G29460, COR413IM1, SAG29, PP2-A13, AT1G29420, AT3G12710, AIRP2, FLA9,
MEE47, LNG2, AT1G12990, AT5G41800, AT1G75960, DFL1, BR6OX2, AT2G20870, BLH4, AT5G43440, AT3G14170, AT3G51150, AT2G27500, NCED4, AT2G36430, IAA6, AT3G62570, BZIP34, AGP30, AT2G30600, EXPA11, CIPK20, SAUR27, AT2G47880, FUM2,
EGY3, AT1G57980, AT4G19530, SWEET4, AT1G14250, AT2G32880, BGAL2, AT4G10150, AT1G56720, BETA-OHASE 2, ATC, AT4G30410, AAP2, RABG3B, MRD1, AT1G64370, EXP3, AAP4, Fes1B, RPT2, AT3G11690, AT3G15115, AT3G07010, AT5G48900, AT1G02660,
KUP11, AT3G01490, CYP706A5, ALMT12, SCPL34, AT3G59580, TRM3, ESE3, AT4G12980, IAA19, GATL7, TIP2;3, AT1G52190, AT1G26920, AT1G64360, GH3.3, AGP26, BAS1, AT4G26540, MES10, AT2G28150, KAT1, AT1G14580, BXL1, ATL15,
AT5G35970, RGF6, IQD22, PIRL4, AT2G28200, AT1G21670, AT1G07280, AT4G18970, PATL1, SEN1, UMAMIT36, TRFL8, MAX2, AT2G26690, AT2G42900, AT4G37220, RMA2, RLM3, PHOT1, AT3G49790, AT4G38825, AT2G29670, RABA1f, AT4G34770, AT1G52870,
CGA1, AT1G52000, PRE1, PKS2, AT2G18010, OFP16, AT2G39980, AT1G22160, AT3G15570, AT1G62510, HAT2, PIN7, AT1G69160, AT4G11211, UGT85A5, AT4G25780, MIPS1, AT4G01330, AT1G13650, OBP4, AT3G03341, AT1G29660, AT1G22690, AT4G26288, AT3G42800,
TBL25, AT2G20670, MYB47, XTH7, BZIP61, AT5G11420, ILL6, AT3G25670, AT1G29490, HBI1, AT5G49215, AT1G17970, AT5G61290, GA20OX2, AT5G57785, CIB1, ST2B, AT1G26208, STP14, ASN1, AT3G50840, AT4G37080, AT3G17100, BEH1, AGF2,
AT2G05540, AT2G46640, NCED3, SBH2, AT1G72790, AT3G20300, HFR1, RGF9, AT5G66590, EXPA8, GolS2, DGK7, PIF7, AT1G66100, AT5G02160, AT3G05900, AT5G22310, BES1, AT5G38510, PIF4, AT3G06770, TIP2;2, EXPA1, XTH15, GT18,
AT3G59350, AT2G30930, PORA, PIP1;5, AT3G46490, AT2G37030, SIGE, AT5G01740

Downregulated genes in ago1-25. (Table S4 PubmedID:19633021)

Set: KURIHARA_AGO1-25_DN
MicroRNAs (miRNAs) are 20¨C24 nucleotide endogenous regulatory molecules conserved in higher eukaryotes. In Arabidopsis, miRNAs are produced through step-wise cleavages of primary miRNA precursors (pri-miRNAs) by DICER-LIKE1 (DCL1). This cleavage step is also supported by a double-stranded RNA-binding protein, HYPONASTIC LEAVES1 (HYL1). In many cases, mature miRNA is predominantly incorporated into an endonuclease, ARGONAUTE1 (AGO1), which degrades miRNA-targeted mRNAs. Here, we examined and revealed whole genome transcriptomes in ago1-25 and hyl1-2 mutants using tiling arrays. The Data in this paper are valuable for understanding the relationship between the miRNA pathway and its effect on transcriptomes
Authors: Liming Lai and Xijin Ge
Collection: Literature
